# KCNG3
Organism: Homo sapiens
Identifier: Q8TAE7
Protein name: Voltage-gated potassium channel regulatory subunit KCNG3

Regulation collected from pathway and interaction resources:
HIF1A (Hypoxia-inducible factor 1-alpha) regulates transcription of KCNG3 [HTRIdb; PMID 19828020]
Binding partners, no direction known: KCNB1 [BioGRID, HINT, HPRD, Lit-BM-17; PMID 11852086, 12060745, 19074135]

Intercellular roles and location: intracellular, ion channel, peripheral, plasma membrane, receptor, transmembrane, transporter